HNRNPR (heterogeneous nuclear ribonucleoprotein R)
Signalling relations curated in SPIKE. Organism: Homo sapiens.

- Member of: capped, methylated pre-mRNP:CBC complex (complex); Spliceosomal E Complex (complex); Spliceosomal active C complex with lariat containi (complex)
- Upstream: MYC activates (+) HNRNPR by transcription regulation. MYC putative target genes [Zeller 2006, PMID 17093053]
- Interacts with: NCK1 [PMID 17474147]; MTTP [PMID 17474147]; ABL1 [PMID 17474147]; SMN1 (IP) [PMID 16189514]; CRK [PMID 17474147]; SLK [PMID 17474147]; PRMT1 (IP) [PMID 16169070, 16713569]; GRB2 [PMID 17474147]; AHSA1 [PMID 17474147]; FYN [PMID 17474147]; CNBP (Y2H) [PMID 17145710, 17353931]; RPL26 (IP) [PMID 16169070]; H2AX (IP) [PMID 20000738]; SF3A2 [PMID 17332742]; FARSA (IP) [PMID 16169070]